RHEA:48424: dUMP + (6R)-5,10-methylene-5,6,7,8-tetrahydrofolate + H2O = 5-hydroxymethyl-dUMP + (6S)-5,6,7,8-tetrahydrofolate

Left side:
- dUMP [dUMP(2−)]: CHEBI:246422; formula C9H11N2O8P, charge -2; SMILES O=c1ccn([C@H]2C[C@H](O)[C@@H](COP(=O)([O-])[O-])O2)c(=O)[nH]1
- (6R)-5,10-methylene-5,6,7,8-tetrahydrofolate [(6R)-5,10-methylenetetrahydrofolate(2−)]: CHEBI:15636; formula C20H21N7O6, charge -2; SMILES Nc1nc2c(c(=O)[nH]1)N1CN(c3ccc(C(=O)N[C@@H](CCC(=O)[O-])C(=O)[O-])cc3)C[C@H]1CN2
- H2O [water]: CHEBI:15377; formula H2O, charge 0; SMILES O
Right side:
- 5-hydroxymethyl-dUMP [5-hydroxymethyluridine-2'-deoxy-5'-phosphate(2−)]: CHEBI:90409; formula C10H13N2O9P, charge -2; SMILES O=c1[nH]c(=O)n([C@H]2C[C@H](O)[C@@H](COP(=O)([O-])[O-])O2)cc1CO
- (6S)-5,6,7,8-tetrahydrofolate [(6S)-5,6,7,8-tetrahydrofolate(2−)]: CHEBI:57453; formula C19H21N7O6, charge -2; SMILES Nc1nc2c(c(=O)[nH]1)N[C@@H](CNc1ccc(C(=O)N[C@@H](CCC(=O)[O-])C(=O)[O-])cc1)CN2
Reaction SMILES (left to right): O=C1C=CN([C@H]2C[C@H](O)[C@@H](COP(=O)([O-])[O-])O2)C(=O)N1.[H][C@]12CNC3=C(C(=O)NC(N)=N3)N1CN(C1=CC=C(C(=O)N[C@@H](CCC(=O)[O-])C(=O)[O-])C=C1)C2.[H]O[H]>>O=C1NC(=O)N([C@H]2C[C@H](O)[C@@H](COP(=O)([O-])[O-])O2)C=C1CO.NC1=NC2=C(N[C@@H](CNC3=CC=C(C(=O)N[C@@H](CCC(=O)[O-])C(=O)[O-])C=C3)CN2)C(=O)N1
Status: approved, chemically balanced.

Enzymes curated in Swiss-Prot (3 proteins, 3 organisms):
- Bacillus phage SP01 (Bacteriophage SP01): Deoxyuridylate hydroxymethyltransferase (P31654; experimental; PMID:1641983, PMID:8527927)
- Delftia phage PhiW-14 (Deftia acidovorans bacteriophage phiW-14): 230, Deoxyuridylate hydroxymethyltransferase (C9DGK1; experimental; PMID:34522950)
- Pseudomonas phage M6: Deoxyuridylate hydroxymethyltransferase (P0DTK3; experimental; PMID:34522950)

Literature: PMID:8527927, PMID:1641983
